Reaction class: C1a-C1b:*-O2a:C5a-C1c; C5a-C1c:O5a+*-*+N1a:C1a+C6a-C1b+C6a
KEGG reaction class RC00324 (atom-type changes at the reaction centre, the different atoms and the matched atoms)

[Substrate-product pairs]
- Pyruvate / L-Serine O-sulfate

[Reactions]
- L-Serine O-sulfate + H2O <=> Pyruvate + Ammonia + Sulfate (R00532)
